TNFRSF10A
Type: protein
Organism: Homo sapiens
Identifier: O00220
Protein name: Tumor necrosis factor receptor superfamily member 10A

Curated causal relations that act on it:
- RIPK1 (Receptor-interacting serine/threonine-protein kinase 1) up-regulates TNFRSF10A (indirect).
  Evidence (PMID 18545270; Homo sapiens): The death domain of the rip1 kinase binds to death receptors such as tumor necrosis factor-related apoptosis-inducing ligand receptor 1,trailr1.
- TNFSF10 (Tumor necrosis factor ligand superfamily member 10) up-regulates TNFRSF10A by binding.
  Evidence (PMID 14585074; Homo sapiens): Trail interacts with tril-r1 and trail-r2 and activetes them
- MARCHF8 (E3 ubiquitin-protein ligase MARCHF8) down-regulates the quantity of TNFRSF10A by ubiquitination.
  Evidence (PMID 23300075; Homo sapiens): The collective data indicate that endogenous MARCH-8 ubiquitinates TRAIL-R1 to attenuate its cell surface expression.